Induction of interferons (IFNs) and establishment of an antiviral state in a model chicken cell
Avian Interferons and Their Antiviral Effectors. Diwakar Santhakumar, et al. Front Immunol. 2017;8:49. PMC5281639, Figure 1

Induction of interferons (IFNs) and establishment of an antiviral state in a model chicken cell. The double-stranded RNA (dsRNA), detected by either chicken retinoic acid-inducible gene I (RIG-I)-like helicase (RLH) [melanoma differentiation-associated gene 5 (MDA5) or laboratory of genetics and physiology 2 (LGP2) individually or in cooperation] or toll-like receptor (TLR)3 (endosomal, phagosomal, or transmembrane) initiates downstream signaling mediated through mitochondrial antiviral-signaling protein (MAVS) or TRIF, respectively. These adaptor molecules then activate the transcription factors IFN regulatory factor (IRF)7, nuclear factor kappa B (NF-κB), and activating protein 1 (AP-1) (ATF2/JUN) by orchestrating the assembly of multi-protein complexes. Once activated, IRF7, NF-κB, and AP-1 translocate to the nucleus where they stimulate the transcription of, among others, type I IFNs (e.g., IFN-β). The transcribed, translated, and secreted type I IFNs initiate the JAK–STAT pathway by both autocrine (depicted in the figure) and paracrine signaling through cognate type I IFN receptor recognition. Activated JAK–STAT leads to the phosphorylation of STAT1 and STAT2 molecules, which (together with factors that are currently unknown in chicken) results in the formation of the IFN-stimulated gene factor 3 (ISGF3) transcription factor complex. This multifunctional transcription factor then scans and recognizes unique IFN-stimulated response element (ISRE) sequences to initiate the transcription of hundreds of chicken IFN-stimulated genes (chISGs), which subsequently establish the antiviral state against the invading viruses. Few examples of IFN-stimulated genes (ISGs) along with a summarized description of their functions are enlisted in the right panel of the figure. Abbreviations used in the figure and are not described in the main text are as follows: IκB kinase (IKK) epsilon (IKKε), alpha (IKKα), beta (IKKβ), and gamma (IKKγ); NF-κB essential modulator (NEMO); TANK-binding kinase 1 (TBK1); inhibitors of NF-κB (IκB), NF-κB subunits p50 and p65; activating transcription factor 2 (ATF2); tyrosine kinase 2 (TYK2); Janus kinase 1 (JAK1); signal transducer and activator of transcription 1 (STAT1), and STAT2. “P” represents the phosphorylation state of the protein, and dotted lines indicate the involvement of multiple intermediary steps.

Text mining of the figure suggests these Homo sapiens genes: TLR3, TYK2, IK, TBK1, MAVS, IRF7, ATF2, JUN, PRD, STAT1, STAT2
